AB-FUBINACA
Homo sapiens, Comparative Toxicogenomics Database, MeSH C000615602

AB-FUBINACA results in decreased activity of protein:
- CYP2B6, CYP2C19, CYP2C8, CYP2C9, CYP2D6, SLC22A2, SLCO1B1 (PMID 33050066)

Interactions in context:
- AB-FUBINACA binds to and results in increased activity of CNR1 protein (PMID 27547266, 29963207)
- AB-FUBINACA inhibits the reaction [3-(2-hydroxy-4-(1,1-dimethylheptyl)phenyl)-4-(3-hydroxypropyl)cyclohexanol binds to CNR1 protein] (PMID 28597570)
- AB-FUBINACA binds to and results in increased activity of CNR2 protein (PMID 27547266, 29963207)
- AB-FUBINACA inhibits the reaction [3-(2-hydroxy-4-(1,1-dimethylheptyl)phenyl)-4-(3-hydroxypropyl)cyclohexanol binds to CNR2 protein] (PMID 28597570)
